Regulator: DOP1A-MON2, golgi-endosome traffic complex
Type: complex
Organism: Homo sapiens
Identifier: SIGNOR-C719
Members: DOP1A, MON2

Targets:
1. DOP1A-MON2, golgi-endosome traffic complex (complex) up-regulates the activity of KIF5B by binding. PMID 31324770